Pathway figure: Viral entry mechanism of SARS-CoV-2 and RAS impairment
Paper: SARS-CoV-2 and Viral Sepsis: Immune Dysfunction and Implications in Kidney Failure. Alessandra Stasi, et al. J Clin Med. 2020 Dec;9(12):4057. PMC7765555, F1

Caption: Viral entry mechanism of SARS-CoV-2 and RAS impairment. Angiotensinogen is cleaved into angiotensin I by renin, and then into angiotensin II by ACE-1. Then, Angiotensin II binds angiotensin receptor type I (AT1R) and modulates the gene expression of several inflammatory cytokines via NF-κB signaling, inducing deleterious effects (i.e., inflammation, fibrosis, apoptosis, vasoconstriction, and tissue damage). In normal conditions with a balanced RAS, both ACE-1 and ACE-2 are activated. Therefore, ACE-2 counteracts AT1R activation, inducing the cleavage of angiotensin II into angiotensin 1–7. Angiotensin 1–7 interact with the MAS receptor (MAS-R), promoting vasodilatation, and anti-fibrotic and anti-inflammatory processes. SARS-CoV-2 enters the host cell by binding with the ACE-2 receptor. The virus endocytosis causes a decrease of ACE-2 expression on the surface membrane that results in a down-regulation of the MAS-R pathway (faded image). Moreover, the accumulation of Angiotensin II induces an overactivation of AT1R signaling, increasing the cell damage.
